# The Integral Membrane Carbonic Anhydrase XI (CA9) Family (TC 8.A.164)

Transporter Classification Database family. Class 8: Accessory Factors Involved in Transport; subclass 8.A: Auxiliary transport proteins. 1 transport systems.

8.A.164.1.1  Carbonic anhydrase 9, CA9 of 459 aas and two TMSs, one N-terminal and one C-terminal. It regulates cell physiology including amino acid transport (Xu et al. 2020). See family description for details.
Example: CA9 of Homo sapiens (Human)
Substrates: hydrogencarbonate, carbon dioxide
Protein: CA9 (Q16790) - Carbonic anhydrase 9 - Homo sapiens (Human) - 2 TMS - Nucleus